# References for The Eukaryotic Riboflavin Transporter (E-RFT) Family (TC 2.A.125)

Ben Mariem, O., S. Saporiti, U. Guerrini, T. Laurenzi, L. Palazzolo, C. Indiveri, M. Barile, E. De Fabiani, and I. Eberini. (2023). In silico investigation on structure-function relationship of members belonging to the human SLC52 transporter family. Proteins 91: 619-633.
Ericsson, T.A., Y. Takeuchi, C. Templin, G. Quinn, S.F. Farhadian, J.C. Wood, B.A. Oldmixon, K.M. Suling, J.K. Ishii, Y. Kitagawa, T. Miyazawa, D.R. Salomon, R.A. Weiss, and C. Patience. (2003). Identification of receptors for pig endogenous retrovirus. Proc. Natl. Acad. Sci. USA 100: 6759-6764.
Horiba, N., S. Masuda, A. Takeuchi, H. Saito, M. Okuda, and K. Inui. (2004). Gene expression variance based on random sequencing in rat remnant kidney. Kidney Int 66: 29-45.
O''Callaghan, B., A.M. Bosch, and H. Houlden. (2019). An update on the genetics, clinical presentation, and pathomechanisms of human riboflavin transporter deficiency. J Inherit Metab Dis. [Epub: Ahead of Print]
Qiao, Y., Y. Cui, Y. Tan, C. Zhuang, X. Li, Y. Yong, X. Zhang, X. Ren, M. Cai, J. Yang, Y. Lang, J. Wang, C. Liang, and J. Zhang. (2024). Fluoride induces immunotoxicity by regulating riboflavin transport and metabolism partly through IL-17A in the spleen. J Hazard Mater 476: 135085.
Sabui, S., V.S. Subramanian, Q. Pham, and H.M. Said. (2019). Identification of transmembrane protein 237 as a novel interactor with the intestinal riboflavin transporter-3 (RFVT-3): role in functionality and cell biology. Am. J. Physiol. Cell Physiol. [Epub: Ahead of Print]
Wolf, C.J.H., H. Venselaar, M. Spoelder, H. Beurmanjer, A.F.A. Schellekens, and J.R. Homberg. (2023). An Overview of the Putative Structural and Functional Properties of the GHBh1 Receptor through a Bioinformatics Approach. Life (Basel) 13:.
Yao, Y., A. Yonezawa, H. Yoshimatsu, S. Masuda, T. Katsura, and K. Inui. (2010). Identification and comparative functional characterization of a new human riboflavin transporter hRFT3 expressed in the brain. J Nutr 140: 1220-1226.
Yonezawa, A. and K. Inui. (2013). Novel riboflavin transporter family RFVT/SLC52: identification, nomenclature, functional characterization and genetic diseases of RFVT/SLC52. Mol Aspects Med 34: 693-701.
Yonezawa, A., S. Masuda, T. Katsura, and K. Inui. (2008). Identification and functional characterization of a novel human and rat riboflavin transporter, RFT1. Am. J. Physiol. Cell Physiol. 295: C632-641.